Source: MetaCyc pathway diagram

Processes:
1. GMP + H2O => guanosine + phosphate
   catalysed by: cN-II; 5'-nucleotidase (needs or is activated by Mg2+, Cu2+) (inhibited by Pb2+, adenosine, phosphate, Cd2+, cyclic-GMP, cyclic-AMP); YrfG
2. phosphate + guanosine <=> α-D-ribose-1-phosphate + guanine
   catalysed by: guanosine phosphorylase (inhibited by p-chloromercuribenzoate); PpnP; PNP; guanosine phosphorylase; DeoD; XapA
3. H2O + H+ + guanine => xanthine + ammonium
   catalysed by: guanine deaminase (inhibited by Zn2+); guanine deaminase; GuaD (needs or is activated by Zn2+) (inhibited by o-phenanthroline); guanine deaminase (needs or is activated by Zn2+ [cytoplasm], Mn2+ [cytoplasm]) (inhibited by p-hydroxymercuribenzoate [cytoplasm], 5-amino-4-imidazolecarboxyamide [cytoplasm]); guanine deaminase (inhibited by fluoride, lumazine, p-chloromercuribenzoate, guanosine, adenine, adenosine, allopurinol)
4. H2O + xanthine + NAD+ <=> NADH + H+ + urate
   catalysed by: putative xanthine dehydrogenase (XdhA, XdhB, XdhC); xanthine dehydrogenase; xanthine oxidoreductase; xanthine dehydrogenase (xanthine dehydrogenase γ subunit, xanthine dehydrogenase α subunit, xanthine dehydrogenase β subunit) (needs or is activated by MoO2-molybdopterin cofactor, an iron-sulfur cluster, Se0, FAD) (inhibited by hydrogen cyanide); XDH; xanthine oxidase; At4G34890 (inhibited by potassium cyanide, allopurinol, p-hydroxymercuribenzoate); XD

The pathway described above is: guanosine nucleotides degradation III

Identifier: PWY-6608
